MNXR119651: reaction in the MetaNetX namespace

Reaction: (-)-dehydrodiconiferyl acid carboxylate (MNXM117360) + an electron-transfer quinol (MNXM162252) + H(+) (MNXM1) = (-)-dehydrodiconiferyl acid aldehyde gem-diol (MNXM163931) + an electron-transfer quinone (MNXM2824)
Mass and charge balanced.
Compounds:
- (-)-dehydrodiconiferyl acid carboxylate (MNXM117360; chebi:131934), C20H16O8, charge -2, SMILES COC1=CC([C@@H]2OC3=C(OC)C=C(/C=C/C(=O)[O-])C=C3[C@H]2C(=O)[O-])=CC=C1O
- an electron-transfer quinol (MNXM162252; metacycM:ETR-Quinols), C6H2O2*4, charge 0, SMILES [*]C1=C([*])C(O)=C([*])C([*])=C1O
- H(+) (MNXM1; mnx:PROTON), H, charge 1, SMILES [H+]
- (-)-dehydrodiconiferyl acid aldehyde gem-diol (MNXM163931; metacycM:CPD-19313), C20H19O8, charge -1, SMILES COC1=CC([C@@H]2OC3=C(C=C(/C=C/C(=O)[O-])C=C3OC)[C@H]2C(O)O)=CC=C1O
- an electron-transfer quinone (MNXM2824; metacycM:ETR-Quinones), C6O2*4, charge 0, SMILES [*]C1=C([*])C(=O)C([*])=C([*])C1=O

The same reaction in each source database:
- MetaCyc RXN-15822: (-)-dehydrodiconiferyl acid aldehyde gem-diol + an electron-transfer quinone => (-)-dehydrodiconiferyl acid carboxylate + an electron-transfer quinol + H+
- ModelSEED rxn45406: ETR-Quinones + (-)-dehydrodiconiferyl acid aldehyde gem-diol = H+ + ETR-Quinols + (-)-DCA-CC
